# Probable transaldolase (gene TAL, UniProt Q1JFK0, HMDBP12836)

Organism: Streptococcus pyogenes MGAS10270
EC: 2.2.1.2
Specific function: Transaldolase is important for the balance of metabolites in the pentose-phosphate pathway.
Domains: Transaldolase (PF00923)

## Associated metabolites
D-Erythrose

## Pathways
Biosynthesis of amino acids (map01230); Biosynthesis of secondary metabolites (map01110); Carbon metabolism (map01200); Microbial metabolism in diverse environments (map01120); Pentose phosphate pathway (map00030)

## Gene Ontology
Biological process: pentose-phosphate shunt; carbohydrate metabolic process
Cellular component: cytoplasm
Molecular function: sedoheptulose-7-phosphate:D-glyceraldehyde-3-phosphate glyceronetransferase activity; aldehyde-lyase activity

## References
PMID 16636287